Relations of Homo sapiens PKD2L2 in Comparative Toxicogenomics Database, through Pathway Commons

PKD2L2 is affected by benzo[a]pyrene [PMID 27901495]; lead(0) [PMID 19921347]; methylarsonous acid [PMID 18448484]; perfluorohexanesulfonic acid [PMID 25812627]; perfluorooctane-1-sulfonic acid [PMID 25812627]; sodium arsenite [PMID 18448484, 34032870]; valproic acid [PMID 29154799].